Organism: Escherichia coli
Category: Metabolite Pathway / Metabolic

Description
The pathway begins with the introduction of deoxycytidine into the cytosol, either through a nupG symporter or a nupC symporter. Once inside it is deaminated when reacting with a water molecule, a hydrogen ion and a deoxycytidine deaminase resulting in the release of an ammonium and a deoxyuridine. Deoxyuridine can also be imported through a nupG symporter or a nupC symporter. Deoxyuridine can react with an ATP through a deoxyuridine kinase resulting in the release of a ADP , a hydrogen ion and a dUMP. Deoxyuridine can also react with a phosphate through a uracil phosphorylase resulting in the release of a uracil and a deoxy-alpha-D-ribose 1-phosphate. This compound in turn reacts with a thymine through a thymidine phosphorylase resulting in the release of a phosphate and a thymidine. Thymidine in turn reacts with an ATP through a thymidine kinase resulting in a release of an ADP, a hydrogen ion and a dTMP

Proteins
Thymidine phosphorylase (deoA, P07650); Cytidine deaminase (cdd, P0ABF6); Nucleoside permease nupG (nupG, P0AFF4); Nucleoside permease nupC (nupC, P0AFF2); Thymidine kinase (tdk, P23331)

Metabolites
5-Thymidylic acid; Adenosine diphosphate; Adenosine triphosphate; Ammonium; Deoxycytidine; Deoxyribose 1-phosphate; Deoxyuridine; Hydrogen Ion; Phosphate; Thymidine; Thymine; Uracil; Water; dUMP

Steps
1. Transport: Deoxycytidine [Periplasmic Space] + Hydrogen Ion [Periplasmic Space] => Hydrogen Ion [Cytosol] + Deoxycytidine [Cytosol]; transporter: Nucleoside permease nupC (nupC)
2. Transport: Deoxycytidine [Periplasmic Space] + Hydrogen Ion [Periplasmic Space] => Hydrogen Ion [Cytosol] + Deoxycytidine [Cytosol]; transporter: Nucleoside permease nupG (nupG)
3. Hydrogen Ion + Deoxycytidine + Water => Ammonium + Deoxyuridine; catalysed by cytidine deaminase (cdd); in Cytosol
4. Transport: Hydrogen Ion [Periplasmic Space] + Deoxyuridine [Periplasmic Space] => Hydrogen Ion [Cytosol] + Deoxyuridine [Cytosol]; transporter: Nucleoside permease nupC (nupC)
5. Transport: Hydrogen Ion [Periplasmic Space] + Deoxyuridine [Periplasmic Space] => Hydrogen Ion [Cytosol] + Deoxyuridine [Cytosol]; transporter: Nucleoside permease nupG (nupG)
6. Phosphate + Deoxyuridine => Deoxyribose 1-phosphate + Uracil; catalysed by thymidine phosphorylase / uracil phosphorylase (deoA); EC 2.4.2.4
7. Deoxyribose 1-phosphate + Thymine => Thymidine + Phosphate; catalysed by thymidine phosphorylase / uracil phosphorylase (deoA)
8. Thymidine + Adenosine triphosphate => Adenosine diphosphate + Hydrogen Ion + 5-Thymidylic acid; catalysed by Thymidine kinase (tdk)
9. Deoxyuridine + Adenosine triphosphate => Adenosine diphosphate + Hydrogen Ion + dUMP; catalysed by Thymidine kinase (tdk); EC 2.7.1.21

References
PMID 8022285, PMID 9205837, PMID 9278503, PMID 2060797, PMID 2041474, PMID 7773397, PMID 7610040, PMID 16738553, PMID 2575702, PMID 1567863, PMID 3311747

Pathway: Salvage Pathways of Pyrimidine Deoxyribonucleotides (SMP0002073, PW002061)